Data on one enzyme class from the literature (BRENDA)
Natural substrates and products in Pseudomonas putida: ATP + N-acetyl-D-galactosamine -> ADP + N-acetyl-D-galactosamine 1-phosphate [Gisin 2013]; ATP + N-acetyl-D-glucosamine -> ADP + N-acetyl-D-glucosamine 1-phosphate [Gisin 2013]; ATP + N-acetyl-D-muramate -> ADP + N-acetyl-alpha-D-muramate 1-phosphate [Gisin 2013, DeMeester 2018, Ukaegbu 2020]; no substrates: N-acetyl-D-mannosamine, N-deacetylated sugars or glucosamine [Gisin 2013]
Substrates and products in Pseudomonas putida: ATP + 2-(2-azidoacetamido)-3-O-[(1R)-1-carboxyethyl]-2-deoxy-D-glucopyranose -> ADP + 2-(2-azidoacetamido)-3-O-[(1R)-1-carboxyethyl]-2-deoxy-1-O-phosphono-D-glucopyranose [DeMeester 2018, Ukaegbu 2020]; ATP + 2-acetamido-3-O-[(1R)-2-azido-1-carboxyethyl]-2-deoxy-D-glucopyranose -> ADP + 2-acetamido-3-O-[(1R)-2-azido-1-carboxyethyl]-2-deoxy-1-O-phosphono-D-glucopyranose [DeMeester 2018, Ukaegbu 2020]; ATP + 2-[(but-3-ynoyl)amino]-3-O-[(1R)-1-carboxyethyl]-2-deoxy-D-glucopyranose -> ADP + 2-[(but-3-ynoyl)amino]-3-O-[(1R)-1-carboxyethyl]-2-deoxy-1-O-phosphono-D-glucopyranose [DeMeester 2018, Ukaegbu 2020]; ATP + ((2R)-2-(((3R,4R,5S,6R)-3-acetamido-2,5-dihydroxy-6-(hydroxymethyl)tetrahydro-2H-pyran-4-yl)oxy)propanoyl)-L-alanine -> ADP + ((2R)-2-(((3R,4R,5S,6R)-3-acetamido-5-hydroxy-6-(hydroxymethyl)-2-(phosphonooxy)tetrahydro-2H-pyran-4-yl)oxy)propanoyl)-L-alanine [Ukaegbu 2020]; ATP + 2-acetamido-3-O-[(1R)-1-carboxyethyl]-2-deoxy-D-glucopyranose -> ADP + 2-acetamido-3-O-[(1R)-1-carboxyethyl]-2-deoxy-1-O-phosphono-D-glucopyranose [Ukaegbu 2020]; ATP + 2-[3-[3-(but-3-yn-1-yl)-3H-diazirin-3-yl]propanamido]-3-O-[(1R)-1-carboxyethyl]-2-deoxy-D-glucopyranose -> ADP + 2-[3-[3-(but-3-yn-1-yl)-3H-diazirin-3-yl]propanamido]-3-O-[(1R)-1-carboxyethyl]-2-deoxy-1-O-phosphono-D-glucopyranose [Ukaegbu 2020]; ATP + 3-O-[(1R)-1-carboxyethyl]-2-deoxy-2-(2,2-difluoroacetamido)-D-glucopyranose -> ADP + 3-O-[(1R)-1-carboxyethyl]-2-deoxy-2-(2,2-difluoroacetamido)-1-O-phosphono-D-glucopyranose [Ukaegbu 2020]; ATP + 3-O-[(1R)-1-carboxyethyl]-2-deoxy-2-(3-[[2-([5-[(3aR,4R,6aS)-2-oxohexahydro-1H-thieno[3,4-d]imidazol-4-yl]pentanoyl]amino)ethyl]disulfanyl]propanamido)-D-glucopyranose -> ADP + 3-O-[(1R)-1-carboxyethyl]-2-deoxy-2-(3-[[2-([5-[(3aR,4R,6aS)-2-oxohexahydro-1H-thieno[3,4-d]imidazol-4-yl]pentanoyl]amino)ethyl]disulfanyl]propanamido)-1-O-phosphono-D-glucopyranose [Ukaegbu 2020]; ATP + 3-O-[(1R)-1-carboxyethyl]-2-deoxy-2-([5-[(3aR,6R,6aS)-2-oxohexahydro-1H-thieno[2,3-d]imidazol-6-yl]pentanoyl]amino)-D-glucopyranose -> ADP + 3-O-[(1R)-1-carboxyethyl]-2-deoxy-2-([5-[(3aR,6R,6aS)-2-oxohexahydro-1H-thieno[2,3-d]imidazol-6-yl]pentanoyl]amino)-1-O-phosphono-D-glucopyranose [Ukaegbu 2020]; ATP + 3-O-[(1R)-1-carboxyethyl]-2-deoxy-2-[(4-oxopentanoyl)amino]-D-glucopyranose -> ADP + 3-O-[(1R)-1-carboxyethyl]-2-deoxy-2-[(4-oxopentanoyl)amino]-1-O-phosphono-D-glucopyranose [Ukaegbu 2020]; ATP + 3-O-[(1R)-1-carboxyethyl]-2-deoxy-2-[2-[4-(6-methyl-1,2,4,5-tetrazin-3-yl)phenyl]acetamido]-D-glucopyranose -> ADP + 3-O-[(1R)-1-carboxyethyl]-2-deoxy-2-[2-[4-(6-methyl-1,2,4,5-tetrazin-3-yl)phenyl]acetamido]-1-O-phosphono-D-glucopyranose [Ukaegbu 2020]
Substrates and products in Pseudomonas putida: ATP + 3-O-[(1R)-1-carboxyethyl]-2-deoxy-2-[3-(3-methyl-3H-diazirin-3-yl)propanamido]-D-glucopyranose -> ADP + 3-O-[(1R)-1-carboxyethyl]-2-deoxy-2-[3-(3-methyl-3H-diazirin-3-yl)propanamido]-1-O-phosphono-D-glucopyranose [Ukaegbu 2020]
Metals and ions in Pseudomonas putida: Mg2+ (10 mM used in assay conditions) [Ukaegbu 2020]
KM in Pseudomonas putida: 0.0508 mM for ATP (pH not specified in the publication, temperature not specified in the publication) [Gisin 2013]; 0.08 mM for N-acetyl-D-muramate (pH not specified in the publication, temperature not specified in the publication) [Gisin 2013]; 0.177 mM for N-acetyl-D-glucosamine (pH not specified in the publication, temperature not specified in the publication) [Gisin 2013]; 0.0303 mM for 2-acetamido-3-O-[(1R)-2-azido-1-carboxyethyl]-2-deoxy-D-glucopyranose (pH and temperature not specified in the publication) [DeMeester 2018]; 0.55 mM for 2-[(but-3-ynoyl)amino]-3-O-[(1R)-1-carboxyethyl]-2-deoxy-D-glucopyranose (pH and temperature not specified in the publication) [DeMeester 2018]; 1.12 mM for 2-(2-azidoacetamido)-3-O-[(1R)-1-carboxyethyl]-2-deoxy-D-glucopyranose (pH and temperature not specified in the publication) [DeMeester 2018]; 0.0303 mM for 2-acetamido-3-O-[(1R)-2-azido-1-carboxyethyl]-2-deoxy-D-glucopyranose (at pH 7.9 and 25°C) [Ukaegbu 2020]; 0.0304 mM for 2-acetamido-3-O-[(1R)-1-carboxyethyl]-2-deoxy-D-glucopyranose (at pH 7.9 and 25°C) [Ukaegbu 2020]; 0.55 mM for 2-[(but-3-ynoyl)amino]-3-O-[(1R)-1-carboxyethyl]-2-deoxy-D-glucopyranose (at pH 7.9 and 25°C) [Ukaegbu 2020]; 1.12 mM for 2-(2-azidoacetamido)-3-O-[(1R)-1-carboxyethyl]-2-deoxy-D-glucopyranose (at pH 7.9 and 25°C) [Ukaegbu 2020]
kcat in Pseudomonas putida: 4.38 s-1 for ATP (pH not specified in the publication, temperature not specified in the publication) [Gisin 2013]; 5.15 s-1 for N-acetyl-D-muramate (pH not specified in the publication, temperature not specified in the publication) [Gisin 2013]; 6.64 s-1 for N-acetyl-D-glucosamine (pH not specified in the publication, temperature not specified in the publication) [Gisin 2013]; 4.67 s-1 for 2-acetamido-3-O-[(1R)-2-azido-1-carboxyethyl]-2-deoxy-D-glucopyranose (pH and temperature not specified in the publication) [DeMeester 2018]; 9.74 s-1 for 2-[(but-3-ynoyl)amino]-3-O-[(1R)-1-carboxyethyl]-2-deoxy-D-glucopyranose (pH and temperature not specified in the publication) [DeMeester 2018]; 14.07 s-1 for 2-(2-azidoacetamido)-3-O-[(1R)-1-carboxyethyl]-2-deoxy-D-glucopyranose (pH and temperature not specified in the publication) [DeMeester 2018]; 4.67 s-1 for 2-acetamido-3-O-[(1R)-2-azido-1-carboxyethyl]-2-deoxy-D-glucopyranose (at pH 7.9 and 25°C) [Ukaegbu 2020]; 6.58 s-1 for 2-acetamido-3-O-[(1R)-1-carboxyethyl]-2-deoxy-D-glucopyranose (at pH 7.9 and 25°C) [Ukaegbu 2020]; 9.74 s-1 for 2-[(but-3-ynoyl)amino]-3-O-[(1R)-1-carboxyethyl]-2-deoxy-D-glucopyranose (at pH 7.9 and 25°C) [Ukaegbu 2020]; 14.07 s-1 for 2-(2-azidoacetamido)-3-O-[(1R)-1-carboxyethyl]-2-deoxy-D-glucopyranose (at pH 7.9 and 25°C) [Ukaegbu 2020]
kcat/KM in Pseudomonas putida: 12.6 mM-1 s-1 for 2-(2-azidoacetamido)-3-O-[(1R)-1-carboxyethyl]-2-deoxy-D-glucopyranose (pH and temperature not specified in the publication) [DeMeester 2018]; 18 mM-1 s-1 for 2-[(but-3-ynoyl)amino]-3-O-[(1R)-1-carboxyethyl]-2-deoxy-D-glucopyranose (pH and temperature not specified in the publication) [DeMeester 2018]; 154 mM-1 s-1 for 2-acetamido-3-O-[(1R)-2-azido-1-carboxyethyl]-2-deoxy-D-glucopyranose (pH and temperature not specified in the publication) [DeMeester 2018]; 1.02 mM-1 s-1 for 2-[3-[3-(but-3-yn-1-yl)-3H-diazirin-3-yl]propanamido]-3-O-[(1R)-1-carboxyethyl]-2-deoxy-D-glucopyranose (at pH 7.9 and 25°C) [Ukaegbu 2020]; 1.55 mM-1 s-1 for 3-O-[(1R)-1-carboxyethyl]-2-deoxy-2-[3-(3-methyl-3H-diazirin-3-yl)propanamido]-D-glucopyranose (at pH 7.9 and 25°C) [Ukaegbu 2020]; 2.25 mM-1 s-1 for 3-O-[(1R)-1-carboxyethyl]-2-deoxy-2-[2-[4-(6-methyl-1,2,4,5-tetrazin-3-yl)phenyl]acetamido]-D-glucopyranose (at pH 7.9 and 25°C) [Ukaegbu 2020]; 2.95 mM-1 s-1 for 3-O-[(1R)-1-carboxyethyl]-2-deoxy-2-([5-[(3aR,6R,6aS)-2-oxohexahydro-1H-thieno[2,3-d]imidazol-6-yl]pentanoyl]amino)-D-glucopyranose (at pH 7.9 and 25°C) [Ukaegbu 2020]; 3.46 mM-1 s-1 for 3-O-[(1R)-1-carboxyethyl]-2-deoxy-2-[(4-oxopentanoyl)amino]-D-glucopyranose (at pH 7.9 and 25°C) [Ukaegbu 2020]; 12.6 mM-1 s-1 for 2-(2-azidoacetamido)-3-O-[(1R)-1-carboxyethyl]-2-deoxy-D-glucopyranose (at pH 7.9 and 25°C) [Ukaegbu 2020]; 18 mM-1 s-1 for 2-[(but-3-ynoyl)amino]-3-O-[(1R)-1-carboxyethyl]-2-deoxy-D-glucopyranose (at pH 7.9 and 25°C) [Ukaegbu 2020]; 154 mM-1 s-1 for 2-acetamido-3-O-[(1R)-2-azido-1-carboxyethyl]-2-deoxy-D-glucopyranose (at pH 7.9 and 25°C) [Ukaegbu 2020]; 216 mM-1 s-1 for 2-acetamido-3-O-[(1R)-1-carboxyethyl]-2-deoxy-D-glucopyranose (at pH 7.9 and 25°C) [Ukaegbu 2020]
Function in Pseudomonas putida: physiological function (enzyme is involved in a cell wall sugar-recycling route that channels external MurNAc directly to peptidoglycan biosynthesis. A deletion mutant shows increase fosfomycin sensitivity) [Gisin 2013]
Subunits in Pseudomonas putida: x * 38000, SDS-PAGE [Ukaegbu 2020]
Cloning in Pseudomonas putida: expression in Escherichia coli [Gisin 2013]; expressed in Escherichia coli strain QKU [DeMeester 2018]; expressed in Escherichia coli BL21(DE3) cells [Ukaegbu 2020]
Purification in Pseudomonas putida: glutathione Sepharose column chromatography and Superdex S200 gel filtration [Ukaegbu 2020]
Natural substrates and products in Pseudomonas aeruginosa: ATP + N-acetyl-D-muramate -> ADP + N-acetyl-alpha-D-muramate 1-phosphate [Sonnabend 2020]
Function in Pseudomonas aeruginosa: malfunction (the deletion of the enzyme results in reduced resistance against fosfomycin) [Sonnabend 2020]
Localisation in Pseudomonas aeruginosa: cell wall [Sonnabend 2020]
Natural substrates and products in Pseudomonas putida DSM 6125: ATP + N-acetyl-D-galactosamine -> ADP + N-acetyl-D-galactosamine 1-phosphate [Gisin 2013]; ATP + N-acetyl-D-glucosamine -> ADP + N-acetyl-D-glucosamine 1-phosphate [Gisin 2013]; ATP + N-acetyl-D-muramate -> ADP + N-acetyl-alpha-D-muramate 1-phosphate [Gisin 2013]; no substrates: N-acetyl-D-mannosamine, N-deacetylated sugars or glucosamine [Gisin 2013]
Natural substrates and products in Pseudomonas aeruginosa ID40: ATP + N-acetyl-D-muramate -> ADP + N-acetyl-alpha-D-muramate 1-phosphate [Sonnabend 2020]

Enzyme: EC 2.7.1.221: N-acetylmuramate 1-kinase.
MetaCyc pathways: peptidoglycan recycling II
KEGG pathways: Amino sugar and nucleotide sugar metabolism
Protein in Pseudomonas putida: amgK (Q88QT3) (member of protein family PF01636) [Gisin 2013]; studied in [DeMeester 2018, Ukaegbu 2020]
Names used in Pseudomonas putida: amgK [Gisin 2013, DeMeester 2018, Ukaegbu 2020]; pp_0405 [Gisin 2013]; MurNAc/GlcNAc anomeric kinase [DeMeester 2018, Ukaegbu 2020]
Protein in Pseudomonas aeruginosa: studied in [Sonnabend 2020]
Names used in Pseudomonas aeruginosa: amgK [Sonnabend 2020]; MurNAc/GlcNAc kinase [Sonnabend 2020]; N-acetylmuramate/N-acetylglucosamine kinase [Sonnabend 2020]
Protein in Pseudomonas putida DSM 6125: amgK (Q88QT3) (member of protein family PF01636) [Gisin 2013]
Protein in Pseudomonas aeruginosa ID40: studied in [Sonnabend 2020]

References:
[Gisin 2013] Gisin, J.; Schneider, A.; Naegele, B.; Borisova, M.; Mayer, C. A cell wall recycling shortcut that bypasses peptidoglycan de novo biosynthesis (2013), Nat. Chem. Biol., 9, 491-493 .
[Sonnabend 2020] Sonnabend, M.S.; Klein, K.; Beier, S.; Angelov, A.; Kluj, R.; Mayer, C.; Gross, C.; Hofmeister, K.; Beuttner, A.; Willmann, M.; Peter, S.; Oberhettinger, P.; Schmidt, A.; Autenrieth, I.B.; Schuetz, M.; Bohn, E. Identification of drug resistance determinants in a clinical isolate of Pseudomonas aeruginosa by high-density transposon mutagenesis (2020), Antimicrob. Agents Chemother., 64, e01771-19 .
[DeMeester 2018] DeMeester, K.E.; Liang, H.; Jensen, M.R.; Jones, Z.S.; D'Ambrosio, E.A.; Scinto, S.L.; Zhou, J.; Grimes, C.L. Synthesis of functionalized N-acetyl muramic acids to probe bacterial cell wall recycling and biosynthesis (2018), J. Am. Chem. Soc., 140, 9458-9465 .
[Ukaegbu 2020] Ukaegbu, O.I.; DeMeester, K.E.; Liang, H.; Brown, A.R.; Jones, Z.S.; Grimes, C.L. Utility of bacterial peptidoglycan recycling enzymes in the chemoenzymatic synthesis of valuable UDP sugar substrates (2020), Methods Enzymol., 638, 1-26 .